Curated chemical-gene interactions, Comparative Toxicogenomics Database
Organism: Rattus norvegicus

Interactions in context:
- the compound inhibits the reaction [1-Methyl-4-phenylpyridinium results in increased expression of BAD protein] (PMID 24358303)
- the compound inhibits the reaction [1-Methyl-4-phenylpyridinium results in increased expression of BAX protein] (PMID 24358303)
- the compound inhibits the reaction [1-Methyl-4-phenylpyridinium results in decreased expression of BCL2 protein] (PMID 24358303)
- the compound inhibits the reaction [1-Methyl-4-phenylpyridinium results in decreased expression of BCL2L1 protein] (PMID 24358303)
- [1-Methyl-4-phenylpyridinium co-treated with the compound] results in increased expression of HOMER1 mRNA (PMID 24358303)
- [1-Methyl-4-phenylpyridinium co-treated with the compound] results in increased expression of HOMER1 protein (PMID 24358303)

Effects on cell and tissue processes:
- HOMER1 mutant form inhibits the reaction [the compound inhibits the reaction [1-Methyl-4-phenylpyridinium results in increased apoptotic process]], in PC12 Cells (PMID 24358303)
- the compound inhibits the reaction [1-Methyl-4-phenylpyridinium results in increased apoptotic process], in PC12 Cells (PMID 24358303)
- the compound inhibits the reaction [1-Methyl-4-phenylpyridinium results in decreased ATP biosynthetic process], in PC12 Cells (PMID 24358303)
- HOMER1 mutant form inhibits the reaction [the compound inhibits the reaction [1-Methyl-4-phenylpyridinium results in decreased cell population proliferation]], in PC12 Cells (PMID 24358303)
- the compound inhibits the reaction [1-Methyl-4-phenylpyridinium results in decreased cell population proliferation], in PC12 Cells (PMID 24358303)
- the compound inhibits the reaction [1-Methyl-4-phenylpyridinium affects endoplasmic reticulum calcium ion homeostasis], in PC12 Cells (PMID 24358303)
- HOMER1 mutant form inhibits the reaction [the compound inhibits the reaction [1-Methyl-4-phenylpyridinium results in increased reactive oxygen species metabolic process]], in PC12 Cells (PMID 24358303)
- the compound inhibits the reaction [1-Methyl-4-phenylpyridinium results in increased reactive oxygen species metabolic process], in PC12 Cells (PMID 24358303)
- the compound inhibits the reaction [1-Methyl-4-phenylpyridinium affects regulation of mitochondrial membrane potential], in PC12 Cells (PMID 24358303)

Compound: MRS 1845 (MeSH C503978)
